Biosynthetic pathway of the monolignols (monomers of the S-, G- and H-lignin)
The Transcriptomics of Secondary Growth and Wood Formation in Conifers. Ana Carvalho, et al. Mol Biol Int. 2013;2013:974324. PMC3830773, F3

Biosynthetic pathway of the monolignols (monomers of the S-, G- and H-lignin). Adapted from [, ]. Substrates of each enzymatic reaction are presented outside the arrows (at white or orange). Enzymes involved in each step are presented as acronyms. PAL phenylalanine ammonia-lyase; C4H; cinnamate 4-hydroxylase; 4CL; 4-coumarate:CoA ligase; C3H; p-coumarate 3-hydroxylase; HCT; p-hydroxycinnamoyl-CoA:quinate/shikimate p-hydroxycinnamoyl-transferase; CCoAOMT; CAFFEOYL-CoA O-methyltransferase; CCR; cinnamoyl-CoA reductase; F5H; ferulate 5-hydroxylase; COMT; caffeic acid O-methyltransferase; CAD; cinnamyl alcohol dehydrogenase.
